# Muzolimine (USAN/INN)
KEGG drug D05093

[Properties]
* Formula: C11H11Cl2N3O
* Exact mass: 271.0279
* Mol weight: 272.13

[Efficacy]
* Antihypertensive, Diuretic

[Targets]
* SLC12A1 (NKCC2)
* SLC12A2 (NKCC1)

[Interactions]
* Drug interaction

[Class]
* Cardiovascular agent
* DG01748  Loop diuretic

[Classification]
* Anatomical Therapeutic Chemical (ATC) classification > C CARDIOVASCULAR SYSTEM > C03 DIURETICS > C03C HIGH-CEILING DIURETICS > C03CD Pyrazolone derivatives > C03CD01 Muzolimine
* Drug groups > Cardiovascular agent > DG01748  Loop diuretic
* Target-based classification of drugs > Transporters > Solute carrier family > SLC12 > SLC12A1 (NKCC2)
* Target-based classification of drugs > Transporters > Solute carrier family > SLC12 > SLC12A2 (NKCC1)

[Comment]
* loop diuretic
* pyrazolone derivative
* ATC code: C03CD01

[Cross-references]
* CAS: 55294-15-0
* PubChem: 47206818
* LigandBox: D05093
* NIKKAJI: J11.439A
